Curated chemical-gene interactions, Comparative Toxicogenomics Database
Organism: Danio rerio

The compound results in increased expression of mRNA:
- agpat4, apoa4b.1, apoba, fabp4a, pparaa, rxraa, srebf1, srebf2 (PMID 29723837)

The compound affects the expression of mRNA:
- acat2, apoa1a, cebpa, dgat2, fasn, pparg (PMID 29723837)

The compound results in decreased expression of mRNA:
- fitm2 (PMID 29723837)

Effects on cell and tissue processes:
- the compound results in increased positive regulation of lipid storage, in Liver (PMID 29723837)

Compound: diethylene glycol dibenzoate (MeSH C542008)
